MNXR167593: very-long-chain 3-oxoacyl-CoA reductase

Reaction: 3-oxo-(13Z)-docosenoyl-CoA + H(+) + NADPH = (3R)-hydroxy-(13Z)-docosenoyl-CoA + NADP(+)
Mass and charge balanced.
Compounds:
- 3-oxo-(13Z)-docosenoyl-CoA (MNXM145938; chebi:74070), C43H70N7O18P3S, charge -4, SMILES CCCCCCCC/C=C\CCCCCCCCCC(=O)CC(=O)SCCNC(=O)CCNC(=O)[C@H](O)C(C)(C)COP(=O)([O-])OP(=O)([O-])OC[C@H]1O[C@@H](N2C=NC3=C2N=CN=C3N)[C@H](O)[C@@H]1OP(=O)([O-])[O-]
- H(+) (MNXM1; mnx:PROTON), H, charge 1, SMILES [H+]
- NADPH (MNXM738702; chebi:57783), C21H26N7O17P3, charge -4, SMILES NC(=O)C1=CN([C@@H]2O[C@H](COP(=O)([O-])OP(=O)([O-])OC[C@H]3O[C@@H](N4C=NC5=C4N=CN=C5N)[C@H](OP(=O)([O-])[O-])[C@@H]3O)[C@@H](O)[C@H]2O)C=CC1
- (3R)-hydroxy-(13Z)-docosenoyl-CoA (MNXM145993; chebi:76389), C43H72N7O18P3S, charge -4, SMILES CCCCCCCC/C=C\CCCCCCCCC[C@@H](O)CC(=O)SCCNC(=O)CCNC(=O)[C@H](O)C(C)(C)COP(=O)([O-])OP(=O)([O-])OC[C@H]1O[C@@H](N2C=NC3=C2N=CN=C3N)[C@H](O)[C@@H]1OP(=O)([O-])[O-]
- NADP(+) (MNXM5; chebi:58349), C21H25N7O17P3, charge -3, SMILES NC(=O)C1=CC=C[N+]([C@@H]2O[C@H](COP(=O)([O-])OP(=O)([O-])OC[C@H]3O[C@@H](N4C=NC5=C4N=CN=C5N)[C@H](OP(=O)([O-])[O-])[C@@H]3O)[C@@H](O)[C@H]2O)=C1
EC numbers: 1.1.1.330 (very-long-chain 3-oxoacyl-CoA reductase)

The same reaction in each source database:
- MetaCyc RXN-20380: (3R,13Z)-3-hydroxydocos-13-enoyl-CoA + NADP+ <= (13Z)-3-oxodocos-13-enoyl-CoA + NADPH + H+
- Rhea 39255: 3-oxo-(13Z)-docosenoyl-CoA + NADPH + H(+) = (3R)-hydroxy-(13Z)-docosenoyl-CoA + NADP(+)
